Key signaling pathways regulating stem cell pluripotency
CCN3, POSTN, and PTHLH as potential key regulators of genomic integrity and cellular survival in iPSCs. Nuha T. Swaidan, et al. Front Mol Biosci. 2024;11(NA). PMC10875024, F8

Key signaling pathways regulating stem cell pluripotency. This figure, sourced from the Kyoto Encyclopedia of Genes and Genomes (KEGG) database, provides an overview of the primary signaling pathways that govern the pluripotency of stem cells. The figure is interactive and can be explored in detail with links to pathway representations available at https://www.genome.jp/pathway/map04550. Of particular interest are the BMP4 and FGF2 pathways within primed stem cells (indicated by the blue arrows), which play significant roles in pluripotency regulation

Text mining of the figure suggests these Homo sapiens genes: STAT3, LIF, LIFR, NODAL, BMP4, PSC, SOX2, NANOG, EMB, SKIL, TCF3, APC, REST
